A KEGG ortholog group

Name of this ortholog: intracellular multiplication protein IcmL
KEGG ortholog K12214
Symbol: icmL, traM, dotI
